Pathway figure: Changes in flux through several EcoCyc-19.5-GEM glycolytic, pentose phosphate, and core biosynthetic pathways during a simulated transition from anaerobic to aerobic conditions
Paper: Pathway collages: personalized multi-pathway diagrams. Suzanne Paley, et al. BMC Bioinformatics. 2016;17:529. PMC5154164, Fig. 5
Candidate Homo sapiens genes, from OCR of the figure and alias matching: GPR3, ACACB, FBP1, FXN, FH, ENO3, PHGDH, THADA, PRKG1, SDHD, ENO1, ENO4, RPE, ENO2, NDUFAB1, PTCRA, RPIA
